MNXR173520: R07456

Reaction: D-glyceraldehyde 3-phosphate (MNXM1372045) + D-ribulose 5-phosphate (MNXM145) + L-glutamine (MNXM37) = pyridoxal 5'-phosphate (MNXM161) + L-glutamate (MNXM741173)
Not balanced or not checked.
Compounds:
- D-glyceraldehyde 3-phosphate (MNXM1372045; chebi:59776), C3H5O6P, charge -2, SMILES O=C[C@H](O)COP(=O)([O-])[O-]
- D-ribulose 5-phosphate (MNXM145; chebi:58121), C5H9O8P, charge -2, SMILES O=C(CO)[C@H](O)[C@H](O)COP(=O)([O-])[O-]
- L-glutamine (MNXM37; chebi:58359), C5H10N2O3, charge 0, SMILES NC(=O)CC[C@H]([NH3+])C(=O)[O-]
- pyridoxal 5'-phosphate (MNXM161; chebi:597326), C8H8NO6P, charge -2, SMILES CC1=C(O)C(C=O)=C(COP(=O)([O-])[O-])C=N1
- L-glutamate (MNXM741173; chebi:29985), C5H8NO4, charge -1, SMILES [NH3+][C@@H](CCC(=O)[O-])C(=O)[O-]

The same reaction in each source database:
- ModelSEED rxn15678 (R07456): L-Glutamine + Glyceraldehyde3-phosphate + D-Ribulose5-phosphate = Pyridoxal phosphate + L-Glutamate
